dbt Drer involved in branched-chain amino acid catabolism
Organism: Danio rerio
Type: Gene Ontology causal activity model

Annotated activities:
- dbt acts causally upstream of or within branched-chain amino acid catabolic process [mutant phenotype: PMID 22046030]